A lipid-related gene of Rattus norvegicus (LIPID MAPS Proteome Database).

EC Number: 2.3.1.-
Summary: may play a role in vesicle mediated transport [RGD, Feb 2006]
Function: Vesicular soluble NSF attachment protein receptor (v- SNARE) mediating vesicle docking and fusion to a specific acceptor cellular compartment. Functions in endoplasmic reticulum to Golgi transport; as part of a SNARE complex composed of GOSR1, GOSR2 and STX5. Functions in early/recycling endosome to TGN transport; as part of a SNARE complex composed of BET1L, GOSR1 and STX5. Has a S-palmitoyl transferase activity
Ptm: Farnesylation is required for Golgi targeting.
Ptm: Palmitoylated; catalyzes its own palmitoylation. Palmitoylation is required for Golgi targeting (By similarity)
Similarity: Belongs to the synaptobrevin family
Similarity: Contains 1 longin domain. {ECO:0000255 PROSITE- ProRule:PRU00231}.
Similarity: Contains 1 v-SNARE coiled-coil homology domain
Subcellular Location: Cytoplasm, cytosol. Cytoplasmic vesicle membrane; Lipid-anchor; Cytoplasmic side. Golgi apparatus membrane; Lipid-anchor; Cytoplasmic side. Note=Probably cycles through vesicles between Golgi and endosomes
Subunit: Identified in 2 different SNARE complexes; the first one composed of GOSR1, GOSR2 and STX5 and the second one composed of BET1L, GOSR1 and STX5.
Tissue Specificity: Highly expressed by neurons in brain and faintly detected in spleen, lung and kidney (at protein level). Ubiquitously expressed
KEGG pathways: SNARE interactions in vesicular transport
GO function: protein-cysteine S-palmitoyltransferase activity (ISS)
GO process: ER to Golgi vesicle-mediated transport (ISS); metabolic process (ISS); protein transport (IEA); vesicle docking involved in exocytosis (ISS); vesicle targeting (ISS)
GO component: cytoplasmic vesicle (IEA); endoplasmic reticulum (ISS); Golgi apparatus (IEA); integral component of plasma membrane (ISS); SNARE complex (IDA)
Domains: Longin-like domain; Longin_dom; Synaptobrevin

This is Ykt6, YKT6 v-SNARE homolog (S. cerevisiae) (Rattus norvegicus).